Pathway figure: Pack a STRIPAK with hubs inside a hub
Paper: Pack a STRIPAK with hubs inside a hub. Wei Huang, et al. Nat Struct Mol Biol. ;28(3):232-233. PMC8063606, F2
Text mining of the figure suggests these Homo sapiens genes: SAV1, MST1, LATS1, LATS2, YAP1

Caption: During prosurvival signaling, STrIPAK inhibits the hippo signaling pathway by dephosphorylating and inactivating MST1/2. This allows unphosphorylated YAP1 to transcribe pro-growth proteins. In the absence of STrIPAK, hippo signaling proceeds, allowing phosphorylated MST1/2 to activate LATS1/2–MOB1, which phosphorylates YAP1. 14-3-3 binds to phosphorylated YAP1, leading to its degradation (image generated using Biorender).
